Organism: Staphylococcus aureus (strain JH9)

Sub-pathway: D-ribose 5-phosphate from beta-D-ribopyranose
Step 1 of 2: D-ribose pyranase, gene rbsD (SaurJH9_0254), UniProt A5IPD8, EC 5.4.99.62
  beta-D-ribopyranose = beta-D-ribofuranose [RHEA:25432]
  Location: Cytoplasm
  Evidence for the pathway: by sequence model

Pathway: D-ribose degradation (carbohydrate metabolism) in Staphylococcus aureus (strain JH9).
